MNXR160379: Transport of 2-Stearoylglycerophosphocholine

Reaction: H(+) [side 1] + ADP [side 1] + 2-Stearoylglycerophosphocholine [side 2] + phosphate [side 1] = ATP [side 1] + 2-Stearoylglycerophosphocholine [side 1] + H2O [side 1]
Mass and charge balanced. Transport between compartments.
Compounds:
- H(+) (MNXM1; mnx:PROTON), H, charge 1, SMILES [H+]
- ADP (MNXM40333; chebi:456216), C10H12N5O10P2, charge -3, SMILES NC1=NC=NC2=C1N=CN2[C@@H]1O[C@H](COP(=O)([O-])OP(=O)([O-])[O-])[C@@H](O)[C@H]1O
- 2-Stearoylglycerophosphocholine (MNXM741900; biggM:pchol2ste_hs)
- phosphate (MNXM9; chebi:43474), HO4P, charge -2, SMILES [H]OP(=O)([O-])[O-]
- ATP (MNXM3; chebi:30616), C10H12N5O13P3, charge -4, SMILES NC1=NC=NC2=C1N=CN2[C@@H]1O[C@H](COP(=O)([O-])OP(=O)([O-])OP(=O)([O-])[O-])[C@@H](O)[C@H]1O
- H2O (WATER; mnx:WATER), H2O, charge 0, SMILES [H]O[H]

The same reaction in each source database:
- BiGG PCHOL2STE_HSABCt (Transport of 2-Stearoylglycerophosphocholine): ADP C10H12N5O10P2 [cytosol] + H+ [cytosol] + Phosphate [cytosol] + 2-Stearoylglycerophosphocholine [extracellular] = ATP C10H12N5O13P3 [cytosol] + H2O H2O [cytosol] + 2-Stearoylglycerophosphocholine [cytosol]
